indenoindole
Mus musculus, Comparative Toxicogenomics Database, MeSH C057286

Indenoindole results in increased activity of protein:
- Aldh3a1, Cyp1a1, Nqo1, Ugt1a6a (PMID 7955076)

Interactions in context:
- AHR protein results in increased susceptibility to indenoindole (PMID 7955076)
- CYP1A1 protein results in increased metabolism of indenoindole (PMID 7955076)
- [CYP1A1 protein results in increased metabolism of indenoindole] which results in increased abundance of Cysteine (PMID 7955076)
- [CYP1A1 protein results in increased metabolism of indenoindole] which results in increased activity of GCLC protein (PMID 7955076)
- [Buthionine Sulfoximine results in decreased activity of GCLC protein] inhibits the reaction [indenoindole results in increased abundance of Glutathione] (PMID 7955076)
